Pathway figure: Glycerol biosynthetic pathway
Paper: Response to Hyperosmotic Stress. Haruo Saito, et al. Genetics. 2012 Oct;192(2):289-318. PMC3454867, F8
Text mining of the figure suggests these Homo sapiens genes: GPD2, GPD1, PFKFB3, RASA1, RGS6

Caption: Glycerol biosynthetic pathway. Glycerol is synthesized from an intermediate in the glycolysis, dihydroxyacetone phosphate (DHAP), by two-step enzymatic reactions. The first enzyme is glycrol-3-phosphate dehydrogenase (Gpd1/Gpd2), which reduces DHAP using NADH as reducing agent. The second enzyme is glycerol-3-phosphate phosphatase (Gpp1/Gpp2), which removes phosphate from glycerol-3-P to generate glycerol.
